The Putative Transporter (YhgE) Family (TC 9.B.65)

Transporter Classification Database family. Class 9: Incompletely Characterized Transport Systems; subclass 9.B: Putative transport proteins. 10 transport systems.

9.B.65.1.1  Putative transporter, YhgEProteobacteriaYhgE of E. coli (NP_417861)
  Protein: yhgE (P45804) - Uncharacterized protein YhgE - Escherichia coli (strain K12) - 11 TMS - Cell membrane / Multi-pass membrane protein
  PMIDs: 9278503, 16738553

9.B.65.1.2  Uncharacterized YhgE protein (DUF4153 family) of 592 aas and 11 TMSs.
  Example: UP of Desulfovibrio gigas
  Protein: T2G9A8 - Uncharacterized protein - Desulfovibrio gigas DSM 1382 = ATCC 19364 - 11 TMS

9.B.65.1.3  Uncharacterized YhgE homologue of the DUF4153 family; of 557 aas and 11 TMSs.
  Example: UP of Providencia stuartii
  Protein: B2Q447 - Uncharacterized protein - Providencia stuartii ATCC 25827 - 11 TMS

9.B.65.1.4  Uncharacterized protein of 596 aas and 12 TMSs.
  Example: UP of Phaeobacter inhibens (Phaeobacter gallaeciensis)
  Protein: I7EK26 - Uncharacterized protein - Phaeobacter inhibens (strain DSM 24588 / 2.10) - 12 TMS

9.B.65.1.5  Uncharacterized protein of 373 aas and 12 TMSs.
  Example: UP of Legionella pneumophila
  Protein: CZI34875.1 - Uncharacterised protein - Legionella pneumophila - 12 TMS

9.B.65.1.6  Uncharacterized protein of 456 aas and 11 TMSs
  Example: UP of Nitrolancea hollandica
  Protein: I4EIZ0 - Uncharacterized protein - Nitrolancea hollandica Lb - 11 TMS

9.B.65.1.7  Uncharacterized protein of 451 aas and 11 TMSs.
  Example: UP of Mycobacterium komanii
  Protein: WP_090278590.1 - hypothetical protein - Mycobacterium komanii - 11 TMS

9.B.65.1.8  Uncharacterized protein of 607 aas and 11 TMSs.
  Example: UP of Candidatus Wirthbacteria bacterium
  Protein: OIP97414.1 - hypothetical protein AUK40_03340 - Candidatus Wirthbacteria bacterium CG2_30_54_11 - 11 TMS

9.B.65.1.9  Uncharacterized protein of 537 aas and 11 N-terminal TMSs with a C-terminal pentapeptide repeat,
  Example: UP of Tatlockia micdadei
  Protein: WP_082050747.1 - pentapeptide repeat-containing protein - Tatlockia micdadei - 11 TMS

9.B.65.1.10  Uncharacterized protein of 410 aas and 11 TMSs.
  Example: UP of Sphaerochaeta globosa
  Protein: F0RTY0 - Uncharacterized protein - Sphaerochaeta globosa (strain ATCC BAA-1886 / DSM 22777 / Buddy) - 11 TMS